Regulatory role of microbial metabolites on ISC
Microbial regulation of intestinal stem cell function: implications for alleviating intestinal injury of weaned piglets. Bo Song, et al. NPJ Biofilms Microbiomes. 2026;12(NA). PMC13223226, F2

The gut microbiota emerges as a master regulator of ISC fate, primarily through the production of diverse metabolites such as short-chain fatty acids (SCFAs), tryptophan derivatives, and bile acids. These microbial metabolites modulate key signaling pathways—Wnt/β-catenin, Notch, AhR, EGFR, and FXR—to fine-tune ISC proliferation, differentiation, and regenerative capacity. Created with BioRender.com

Possible Homo sapiens genes, matched automatically to the figure's text: TPH2, HTR4, WNT3, RNF43, AHR, IL10, CYP1A1, EGFR, MTOR, CPS1, SPRY2
